Reaction: aerobactin (MNXM1101938) + diphosphate (MNXM11) + H(+) (MNXM1) + AMP (MNXM728294) = N(6)-acetyl-N(6)-hydroxy-L-lysine (MNXM2135) + ATP (MNXM3) + N(2)-citryl-N(6)-acetyl-N(6)-hydroxy-L-lysine (MNXM62890)
Mass and charge balanced.
Compounds:
- aerobactin (MNXM1101938; chebi:58396), C22H33N4O13, charge -3, SMILES CC(=O)N(O)CCCC[C@H](NC(=O)CC(O)(CC(=O)N[C@@H](CCCCN(O)C(C)=O)C(=O)[O-])C(=O)[O-])C(=O)[O-]
- diphosphate (MNXM11; chebi:33019), HO7P2, charge -3, SMILES [H]OP(=O)([O-])OP(=O)([O-])[O-]
- H(+) (MNXM1; mnx:PROTON), H, charge 1, SMILES [H+]
- AMP (MNXM728294; chebi:456215), C10H12N5O7P, charge -2, SMILES NC1=NC=NC2=C1N=CN2[C@@H]1O[C@H](COP(=O)([O-])[O-])[C@@H](O)[C@H]1O
- N(6)-acetyl-N(6)-hydroxy-L-lysine (MNXM2135; chebi:58122), C8H16N2O4, charge 0, SMILES CC(=O)N(O)CCCC[C@H]([NH3+])C(=O)[O-]
- ATP (MNXM3; chebi:30616), C10H12N5O13P3, charge -4, SMILES NC1=NC=NC2=C1N=CN2[C@@H]1O[C@H](COP(=O)([O-])OP(=O)([O-])OP(=O)([O-])[O-])[C@@H](O)[C@H]1O
- N(2)-citryl-N(6)-acetyl-N(6)-hydroxy-L-lysine (MNXM62890; chebi:63796), C14H19N2O10, charge -3, SMILES CC(=O)N(O)CCCC[C@H](NC(=O)CC(O)(CC(=O)[O-])C(=O)[O-])C(=O)[O-]

The same reaction in each source database:
- KEGG: N2-Citryl-N6-acetyl-N6-hydroxy-L-lysine + N6-Acetyl-N6-hydroxy-L-lysine + ATP <=> Aerobactin + AMP + Diphosphate
- MetaCyc: N6-acetyl-N6-hydroxy-L-lysine + N1-citryl-N6-acetyl-N6-hydroxy-L-lysine + ATP => aerobactin + AMP + diphosphate + H+
- Rhea: N(2)-citryl-N(6)-acetyl-N(6)-hydroxy-L-lysine + N(6)-acetyl-N(6)-hydroxy-L-lysine + ATP = aerobactin + AMP + diphosphate + H(+)

Names: N2-citryl-N6-acetyl-N6-hydroxy-L-lysine:N6-acetyl-N6-hydroxy-L-lysine ligase (AMP-forming); aerobactin synthase
EC numbers: 6.3.2.39 (aerobactin synthase)
Source identifiers: KEGG R10091, MetaCyc RXN-13056, Rhea 32167
MetaNetX MNXR189233
